pkd1a (ZFIN:ZDB-GENE-100707-1)
GO-CAM causal activity model. Organism: Danio rerio.

Annotated activities:
- pkd1a acts causally upstream of or within lymphangiogenesis [mutant phenotype: PMID 24767999]
- pkd1a acts causally upstream of or within liver development [mutant phenotype: PMID 23668934]
- pkd1a acts causally upstream of or within pronephros development [mutant phenotype: PMID 28007903]
- pkd1a acts causally upstream of or within regulation of collagen biosynthetic process [genetic interaction: PMID 20335443]